GSE1: pathway-derived functional interactions
Reactome functional interaction network. Organism: Homo sapiens.

- GSE1 is acted on by [expression control] CTCF, GATA1, GATA3, TCF12.